MNXR196890: reaction in the MetaNetX namespace

Reaction: (R)-benzodiazepinedione + H(+) + 2 ADP + 2 phosphate = anthranilate + 2 ATP + L-tryptophan
Mass and charge balanced.
Compounds:
- (R)-benzodiazepinedione (MNXM1100947; chebi:188914), C18H15N3O2, charge 0, SMILES O=C1N[C@H](CC2=CNC3=C2C=CC=C3)C(=O)NC2=C1C=CC=C2
- H(+) (MNXM1; mnx:PROTON), H, charge 1, SMILES [H+]
- ADP (MNXM40333; chebi:456216), C10H12N5O10P2, charge -3, SMILES NC1=NC=NC2=C1N=CN2[C@@H]1O[C@H](COP(=O)([O-])OP(=O)([O-])[O-])[C@@H](O)[C@H]1O
- phosphate (MNXM9; chebi:43474), HO4P, charge -2, SMILES [H]OP(=O)([O-])[O-]
- anthranilate (MNXM188; chebi:16567), C7H6NO2, charge -1, SMILES NC1=C(C(=O)[O-])C=CC=C1
- ATP (MNXM3; chebi:30616), C10H12N5O13P3, charge -4, SMILES NC1=NC=NC2=C1N=CN2[C@@H]1O[C@H](COP(=O)([O-])OP(=O)([O-])OP(=O)([O-])[O-])[C@@H](O)[C@H]1O
- L-tryptophan (MNXM741553; chebi:57912), C11H12N2O2, charge 0, SMILES [NH3+][C@@H](CC1=CNC2=C1C=CC=C2)C(=O)[O-]

The same reaction in each source database:
- ModelSEED rxn44014: 2 ATP + L-Tryptophan + Anthranilate = 2 ADP + 2 Phosphate + H+ + (R)-benzodiazepine dione
